Pathway figure: Surfactant therapy and antioxidants work through the same pathway to enhance efferocytosis
Paper: Efferocytosis and Lung Disease. Alexandra L. McCubbrey, et al. Chest. 2013 Jun;143(6):1750-1757. PMC3673667, F3
Possible Homo sapiens genes, matched automatically to the figure's text: RAC2, RAC1, ADCY10, ADCY3, ADCY2, ADCY7, ADCY6, ADCY5, ADCY1, RHOG, RAC3, ADCY9, RHOA, ADCY8, ADCY4

Caption: Surfactant therapy and antioxidants work through the same pathway to enhance efferocytosis. Oxidant stress activates RhoA, an inhibitor of Rac-dependent actin rearrangement that is required for engulfment of ACs; antioxidants suppress RhoA, allowing Rac activation and permitting apoptotic cell engulfment (shown on the left). Surfactant therapy decreases oxidant stress and may favor antioxidant production, shifting the balance toward RhoA inhibition and apoptotic cell ingestion (shown on the right). See legend for expansion of abbreviation. (Illustration by Haderer & Muller Biomedical Art, LLC.)
